The glycerol phosphate pathway for de novo phospholipid/triacylglcerol synthesis in keratinocytes/epidermis
The expression and regulation of enzymes mediating the biosynthesis of triglycerides and phospholipids in keratinocytes/epidermis. Yan J Jiang, et al. Dermatoendocrinol. 2011 Apr-Jun;3(2):70-76. PMC3117005, Figure 1
